tetracosanoyl-CoA  (n-C24:0CoA) (cpd29705) in ModelSEED biochemistry

formula C45H78N7O17P3S, charge -4

Synonyms: tetracosanoyl-CoA (n-C24:0CoA)

BiGG ttccoa

Consumed in:
- Sphinganine + tetracosanoyl-CoA  (n-C24:0CoA) <=> CoA + H+ + Ceramide-1 Sphinganine:n-C24:0) (rxn30358)
- H2O + tetracosanoyl-CoA  (n-C24:0CoA) <=> CoA + H+ + tetracosanoate (rxn30427)
- Phytosphingosine + tetracosanoyl-CoA  (n-C24:0CoA) <=> CoA + H+ + Ceramide-2 Phytosphingosine:n-C24:0) (rxn39072)